# Uncharacterized protein YbdN (ybdN, b0602, UniProt P77216)

Organism: Escherichia coli K-12 MG1655
General function: catalytic activity

## Gene Ontology
Function: catalytic activity